NCAM1 interactions

Organism: Homo sapiens
Source: Reactome R-HSA-419037

The neural cell adhesion molecule, NCAM1 is generally considered as a cell adhesion mediator, but it is also considered to be a signal transducing receptor molecule. NCAM1 is involved in multiple cis- and trans-homophilic interactions. It is also involved in several heterophilic interactions with a broad range of other molecules, thereby modulating diverse biological phenomena including cellular adhesion, migration, proliferation, differentiation, survival and synaptic plasticity.
References, PMID: 15662836, 20017013

Parent pathway: NCAM signaling for neurite out-growth

Steps, following the curated links (steps without a link are placed after those that make their inputs):

Step 1. Interaction of NCAM1 with GFRalpha-1
Equation: NCAM1 + GFRalpha => NCAM1:GFRalpha-1
Compartment: plasma membrane
GFRalpha receptors GFRalpha1 and possibly also GFRalpha2 and GFRalpha4 subunit of the GDNF (glial cell line-derived neurotrophic factor) receptor interact in cis with NCAM and functions as a coreceptor for GDNF in the absence of RET. The NCAM1-GFRalpha1 interaction down regulates NCAM1-mediated cell adhesion and promotes GDNF-NCAM1 binding.
Where:
  GFRalpha = any of GFRA1, GFRA2, GFRA4
  NCAM1:GFRalpha-1 = complex of NCAM1, GFRalpha
References, PMID: 12837245
Next: step 2

Step 2. Interaction of NCAM1:GFRalpha-1 with GDNF
Equation: NCAM1:GFRalpha-1 [plasma membrane] + GDNF family ligands (GFLs) [extracellular region] => NCAM1:GFRalpha-1:GDNF [plasma membrane]
NCAM was identified as an alternative signaling receptor for GDNF family ligands (GFLs). The GFLs is a small group of soluble neurotrophic growth factors involved in neuronal survival, neurite growth and differentiation. Four members are known in the family including GDNF, Neurturin (NTN), Persephin (PSP), and Artemin (ART). NCAM, in collaboration with GFR? receptors, function as a signaling receptor for these GFLs. Signaling downstream of GDNF binding to the NCAM-GFRalpha1 complex activates Fyn-FAK-MAPK signaling pathway and mediates long-range intercellular communication.
Where:
  GDNF family ligands (GFLs) = any of NRTN, PSPN, GDNF, ARTN
  NCAM1:GFRalpha-1:GDNF = complex of NCAM1:GFRalpha-1, GDNF family ligands (GFLs)
References, PMID: 12837245

Step 3. Interaction of NCAM1 with contactin-2
Equation: NCAM1 + CNTN2 => NCAM1-Contactin-2
Compartment: plasma membrane
NCAM1 binds with high affinity to the neuronal IgSF receptor, contactin-2/TAG-1/axonin-1.
Where:
  NCAM1-Contactin-2 = complex of NCAM1, CNTN2
References, PMID: 8663515

Step 4. Interaction of NCAM1 with collagens
Equation: NCAM1 [plasma membrane] + Collagens [extracellular region] => NCAM-1:Collagen complex [plasma membrane]
NCAM1 interacts with several extracellular matrix proteins. NCAM1 has been reported to bind collagens I-IV and IX.
Where:
  Collagens = any of Type IV collagen, Collagen type IX, Tropocollagen type VI, Collagen type II fibril, Collagen type III fibril, Collagen V
  Type IV collagen = any of 2xCOL4A1(173-1669):COL4A2(184-1712), Collagen alpha-3(IV):Collagen alpha-4(IV):Collagen alpha-5(IV) triple helix
  2xCOL4A1(173-1669):COL4A2(184-1712) = complex of COL4A2(184-1712), 2 COL4A1(173-1669)
  Collagen alpha-3(IV):Collagen alpha-4(IV):Collagen alpha-5(IV) triple helix = complex of COL4A3(29-1670), COL4A4(39-?), COL4A5(27-?)
  Collagen type IX = complex of COL9A3, COL9A1, COL9A2
  Tropocollagen type VI = complex of Collagen alpha-1(VI) chains, Collagen alpha-2(VI) chains, Collagen alpha 3-6(VI)
  Collagen alpha-1(VI) chains = any of 3x4Hyp-3Hyp-GalHyl-COL6A1, 3x4Hyp-3Hyp-5Hyl-COL6A1, 3x4Hyp-3Hyp-GlcGalHyl-COL6A1, 3x4Hyp-3Hyp-COL6A1, 3x4Hyp-GalHyl-COL6A1, 3x4Hyp-5Hyl-COL6A1, 3x4Hyp-GlcGalHyl-COL6A1, 3x4Hyp-COL6A1, GalHyl-COL6A1, 5Hyl-COL6A1, COL6A1, GlcGalHyl-COL6A1
  3x4Hyp-3Hyp-GalHyl-COL6A1: with 3 x (2S,4R)-4-hydroxyproline, (2S,3S)-3-hydroxyproline, O5-galactosyl-L-hydroxylysine
  3x4Hyp-3Hyp-5Hyl-COL6A1: with 3 x (2S,4R)-4-hydroxyproline, (2S,3S)-3-hydroxyproline, (2S,5R)-5-hydroxylysine
  3x4Hyp-3Hyp-GlcGalHyl-COL6A1: with 3 x (2S,4R)-4-hydroxyproline, (2S,3S)-3-hydroxyproline, O5-glucosylgalactosyl-L-hydroxylysine
  3x4Hyp-3Hyp-COL6A1: with 3 x (2S,4R)-4-hydroxyproline, (2S,3S)-3-hydroxyproline
  3x4Hyp-GalHyl-COL6A1: with 3 x (2S,4R)-4-hydroxyproline, O5-galactosyl-L-hydroxylysine
  3x4Hyp-5Hyl-COL6A1: with 3 x (2S,4R)-4-hydroxyproline, (2S,5R)-5-hydroxylysine
  3x4Hyp-GlcGalHyl-COL6A1: with 3 x (2S,4R)-4-hydroxyproline, O5-glucosylgalactosyl-L-hydroxylysine
  3x4Hyp-COL6A1: with 3 x (2S,4R)-4-hydroxyproline
  GalHyl-COL6A1: with O5-galactosyl-L-hydroxylysine
  5Hyl-COL6A1: with (2S,5R)-5-hydroxylysine
  GlcGalHyl-COL6A1: with O5-glucosylgalactosyl-L-hydroxylysine
  Collagen alpha-2(VI) chains = any of 3x4Hyp-3Hyp-GalHyl-COL6A2, 3x4Hyp-3Hyp-5Hyl-COL6A2, 3x4Hyp-3Hyp-GlcGalHyl-COL6A2, 3x4Hyp-3Hyp-COL6A2, 3x4Hyp-GalHyl-COL6A2, 3x4Hyp-5Hyl-COL6A2, 3x4Hyp-GlcGalHyl-COL6A2, 3x4Hyp-COL6A2, GalHyl-COL6A2, 5Hyl-COL6A2, COL6A2, GlcGalHyl-COL6A2
  3x4Hyp-3Hyp-GalHyl-COL6A2: with 3 x (2S,4R)-4-hydroxyproline, (2S,3S)-3-hydroxyproline, O5-galactosyl-L-hydroxylysine
  3x4Hyp-3Hyp-5Hyl-COL6A2: with 3 x (2S,4R)-4-hydroxyproline, (2S,3S)-3-hydroxyproline, (2S,5R)-5-hydroxylysine
  3x4Hyp-3Hyp-GlcGalHyl-COL6A2: with 3 x (2S,4R)-4-hydroxyproline, (2S,3S)-3-hydroxyproline, O5-glucosylgalactosyl-L-hydroxylysine
  3x4Hyp-3Hyp-COL6A2: with 3 x (2S,4R)-4-hydroxyproline, (2S,3S)-3-hydroxyproline
  3x4Hyp-GalHyl-COL6A2: with 3 x (2S,4R)-4-hydroxyproline, O5-galactosyl-L-hydroxylysine
  3x4Hyp-5Hyl-COL6A2: with 3 x (2S,4R)-4-hydroxyproline, (2S,5R)-5-hydroxylysine
  3x4Hyp-GlcGalHyl-COL6A2: with 3 x (2S,4R)-4-hydroxyproline, O5-glucosylgalactosyl-L-hydroxylysine
  3x4Hyp-COL6A2: with 3 x (2S,4R)-4-hydroxyproline
  GalHyl-COL6A2: with O5-galactosyl-L-hydroxylysine
  5Hyl-COL6A2: with (2S,5R)-5-hydroxylysine
  GlcGalHyl-COL6A2: with O5-glucosylgalactosyl-L-hydroxylysine
  Collagen alpha 3-6(VI) = any of Collagen alpha-3(VI) chains, Collagen alpha-5(VI) chains, Collagen alpha-6(VI) chains
  Collagen alpha-3(VI) chains = any of 3x4Hyp-3Hyp-GalHyl-COL6A3(26-3177), 3x4Hyp-3Hyp-5Hyl-COL6A3(26-3177), 3x4Hyp-3Hyp-GlcGalHyl-COL6A3(26-3177), 3x4Hyp-3Hyp-COL6A3(26-3177), 3x4Hyp-GalHyl-COL6A3(26-3177), 3x4Hyp-5Hyl-COL6A3(26-3177), 3x4Hyp-GlcGalHyl-COL6A3(26-3177), 3x4Hyp-COL6A3(26-3177), GalHyl-COL6A3(26-3177), 5Hyl-COL6A3(26-3177), COL6A3(26-3177), GlcGalHyl-COL6A3(26-3177)
  3x4Hyp-3Hyp-GalHyl-COL6A3(26-3177): with 3 x (2S,4R)-4-hydroxyproline, (2S,3S)-3-hydroxyproline, O5-galactosyl-L-hydroxylysine
  3x4Hyp-3Hyp-5Hyl-COL6A3(26-3177): with 3 x (2S,4R)-4-hydroxyproline, (2S,3S)-3-hydroxyproline, (2S,5R)-5-hydroxylysine
  3x4Hyp-3Hyp-GlcGalHyl-COL6A3(26-3177): with 3 x (2S,4R)-4-hydroxyproline, (2S,3S)-3-hydroxyproline, O5-glucosylgalactosyl-L-hydroxylysine
  3x4Hyp-3Hyp-COL6A3(26-3177): with 3 x (2S,4R)-4-hydroxyproline, (2S,3S)-3-hydroxyproline
  3x4Hyp-GalHyl-COL6A3(26-3177): with 3 x (2S,4R)-4-hydroxyproline, O5-galactosyl-L-hydroxylysine
  3x4Hyp-5Hyl-COL6A3(26-3177): with 3 x (2S,4R)-4-hydroxyproline, (2S,5R)-5-hydroxylysine
  3x4Hyp-GlcGalHyl-COL6A3(26-3177): with 3 x (2S,4R)-4-hydroxyproline, O5-glucosylgalactosyl-L-hydroxylysine
  3x4Hyp-COL6A3(26-3177): with 3 x (2S,4R)-4-hydroxyproline
  GalHyl-COL6A3(26-3177): with O5-galactosyl-L-hydroxylysine
  5Hyl-COL6A3(26-3177): with (2S,5R)-5-hydroxylysine
  GlcGalHyl-COL6A3(26-3177): with O5-glucosylgalactosyl-L-hydroxylysine
  Collagen alpha-5(VI) chains = any of 3Hyp-4Hyp-GalHyl-COL6A5, 3Hyp-4Hyp-5Hyl-COL6A5, 3Hyp-4Hyp-GlcGalHyl-COL6A5, 3Hyp-4Hyp-COL6A5, 4Hyp-GalHyl-COL6A5, 4Hyp-5Hyl-COL6A5, 4Hyp-GlcGalHyl-COL6A5, 4Hyp-COL6A5, GalHyl-COL6A5, 5Hyl-COL6A5, COL6A5, GlcGalHyl-COL6A5
  3Hyp-4Hyp-GalHyl-COL6A5: with (2S,4R)-4-hydroxyproline, (2S,3S)-3-hydroxyproline, O5-galactosyl-L-hydroxylysine
  3Hyp-4Hyp-5Hyl-COL6A5: with (2S,4R)-4-hydroxyproline, (2S,3S)-3-hydroxyproline, (2S,5R)-5-hydroxylysine
  3Hyp-4Hyp-GlcGalHyl-COL6A5: with (2S,4R)-4-hydroxyproline, (2S,3S)-3-hydroxyproline, O5-glucosylgalactosyl-L-hydroxylysine
  3Hyp-4Hyp-COL6A5: with (2S,4R)-4-hydroxyproline, (2S,3S)-3-hydroxyproline
  4Hyp-GalHyl-COL6A5: with (2S,4R)-4-hydroxyproline, O5-galactosyl-L-hydroxylysine
  4Hyp-5Hyl-COL6A5: with (2S,4R)-4-hydroxyproline, (2S,5R)-5-hydroxylysine
  4Hyp-GlcGalHyl-COL6A5: with (2S,4R)-4-hydroxyproline, O5-glucosylgalactosyl-L-hydroxylysine
  4Hyp-COL6A5: with (2S,4R)-4-hydroxyproline
  GalHyl-COL6A5: with O5-galactosyl-L-hydroxylysine
  5Hyl-COL6A5: with (2S,5R)-5-hydroxylysine
  GlcGalHyl-COL6A5: with O5-glucosylgalactosyl-L-hydroxylysine
  Collagen alpha-6(VI) chains = any of 3Hyp-4Hyp-GalHyl-COL6A6, 3Hyp-4Hyp-5Hyl-COL6A6, 3Hyp-4Hyp-GlcGalHyl-COL6A6, 3Hyp-4Hyp-COL6A6, 4Hyp-GalHyl-COL6A6, 4Hyp-5Hyl-COL6A6, 4Hyp-GlcGalHyl-COL6A6, 4Hyp-COL6A6, GalHyl-COL6A6, 5Hyl-COL6A6, COL6A6, GlcGalHyl-COL6A6
  3Hyp-4Hyp-GalHyl-COL6A6: with (2S,4R)-4-hydroxyproline, (2S,3S)-3-hydroxyproline, O5-galactosyl-L-hydroxylysine
  3Hyp-4Hyp-5Hyl-COL6A6: with (2S,4R)-4-hydroxyproline, (2S,3S)-3-hydroxyproline, (2S,5R)-5-hydroxylysine
  3Hyp-4Hyp-GlcGalHyl-COL6A6: with (2S,4R)-4-hydroxyproline, (2S,3S)-3-hydroxyproline, O5-glucosylgalactosyl-L-hydroxylysine
  3Hyp-4Hyp-COL6A6: with (2S,4R)-4-hydroxyproline, (2S,3S)-3-hydroxyproline
  4Hyp-GalHyl-COL6A6: with (2S,4R)-4-hydroxyproline, O5-galactosyl-L-hydroxylysine
  4Hyp-5Hyl-COL6A6: with (2S,4R)-4-hydroxyproline, (2S,5R)-5-hydroxylysine
  4Hyp-GlcGalHyl-COL6A6: with (2S,4R)-4-hydroxyproline, O5-glucosylgalactosyl-L-hydroxylysine
  4Hyp-COL6A6: with (2S,4R)-4-hydroxyproline
  GalHyl-COL6A6: with O5-galactosyl-L-hydroxylysine
  5Hyl-COL6A6: with (2S,5R)-5-hydroxylysine
  GlcGalHyl-COL6A6: with O5-glucosylgalactosyl-L-hydroxylysine
  NCAM-1:Collagen complex = complex of NCAM1, Collagens
References, PMID: 2809592, 20017013

Step 5. Interaction of NCAM1 with agrin
Equation: NCAM1 [plasma membrane] + AGRN(30-2068) [extracellular region] => NCAM-1:Agrin [plasma membrane]
Agrin, a Heparin Sulfate Proteoglycan (HSPG), plays a role in synaptogenesis and axonal growth. It interacts with NCAM1 both via NCAM's heparin binding domain in the IgII domain and through polysialic acid on the IgV domain.
Where:
  NCAM-1:Agrin = complex of NCAM1, AGRN(30-2068)
References, PMID: 8807193, 8601415

Step 6. Interaction of NCAM1 with Neurocan
Equation: NCAM1 + NCAN => NCAM-1:Neurocan
Compartment: plasma membrane
NCAM1 bind all major components of neurocan (N-terminal, central and C-terminal regions as well as CS chains), a brain-specific chondroitin sulfate proteoglycan. This molecule interferes with homophilic NCAM1 interactions and inhibits neuronal adhesion and neurite outgrowth.
Where:
  NCAM-1:Neurocan = complex of NCAM1, NCAN
References, PMID: 8910306

Step 7. NCAM1 binds to ATP
Equation: NCAM1 [plasma membrane] + ATP [extracellular region] => NCAM-1:ATP [plasma membrane]
NCAM1 has been demonstrated to possess (Ca++ or Mg++) dependant ATP hydrolyzing activity. ATP can bind to NCAM directly and that NCAM can act as an ecto-ATPase hydrolyzing around 1000 molecules of ATP/minute. Binding of ATP to NCAM1 inhibits cellular aggregation and neurite outgrowth induced by NCAM1-FGFR binding. The NCAM binding site to ATP overlaps with the site of NCAM-FGFR interaction, and ATP is capable of disrupting NCAM-FGFR binding.
Where:
  NCAM-1:ATP = complex of NCAM1, ATP
References, PMID: 8262246, 9398268

Step 8. NCAM1 interacts with T- and L-type VDCC
Equation: NCAM1:NCAM1 trans-homotetramer + T- and L-type VDCC => NCAM1:T- and L-type VDCC
Compartment: plasma membrane
NCAM1 associates with T- and L-type voltage-dependent Ca+2 channels (VDCC) in growthcones at the sites of NCAM1 clustering. This interaction leads to the NCAM-dependent Ca+2 influx to the cell.
Where:
  NCAM1:NCAM1 trans-homotetramer = complex of 2 NCAM1 cis-homodimer
  NCAM1 cis-homodimer = complex of 2 NCAM1
  T- and L-type VDCC = any of L-type VDCC, T-type VDCC
  L-type VDCC = any of CACNA1D, CACNA1S, CACNA1C, CACNB1, CACNB2, CACNB3, CACNB4
  T-type VDCC = any of CACNA1G, CACNA1H, CACNA1I
  NCAM1:T- and L-type VDCC = complex of NCAM1:NCAM1 trans-homotetramer, T- and L-type VDCC

Step 9. Polysialylation of NCAM1
Equation: Glycosylated NCAM1 + 2 Polysialic acid => Polysialylated NCAM
Compartment: Golgi membrane
Catalyst: alpha 2-8 polysialyltransferases, alpha-N-acetylneuraminate alpha-2,8-sialyltransferase activity (EC 2.4.3.8)
NCAM in the developing brain is highly polysialylated and is referred as the embryonic form of NCAM. Polysialic acid is a developmentally regulated, anti-adhesive glycan with a linear homopolymer of alpha2,8-linked sialic acid units. They are mainly attached to the fifth and sixth N-glycosylation sites of the fifth Ig-like domain of NCAM. Polysialylation of NCAM is catalyzed by two polysialyltransferases, ST8Sia II (STX) and ST8Sia IV (PST), which belong to the family of six genes encoding alpha2,8-sialyltransferases. These enzymes add polysialic acid to NCAM N-glycans until it reaches a certain size (up to 200 sialic acid residues), where neither enzyme can interact with polysialylated N-glycans, and the polymerization of sialic acid is terminated.
Due to the structure with its chemical nature, polysialic acid can attenuate the interaction of NCAM with NCAM and other molecules in the same membrane (cis-interaction) or in another cell membrane (trans-interaction). During axonal growth the presence of polysialic acid along axons seems to prevent inappropriate synapse formation.
Where:
  Glycosylated NCAM1: with N-linked glycan core at 222, N-linked glycan core at 315, N-linked glycan core at 347, N-linked glycan core at 433, N-linked glycan core at 459, N-linked glycan core at 488
  Polysialylated NCAM = complex of Glycosylated NCAM1, 2 Polysialic acid
  alpha 2-8 polysialyltransferases = any of ST8SIA4, ST8SIA2
References, PMID: 18059411, 12765789, 16267048

Step 10. Interaction of NCAM1 with Major prion protein (PrP)
Equation: NCAM1 + PRNP => NCAM-1:Major prion protein
Compartment: plasma membrane
Prion protein (PrP) is a GPI-anchored protein predominately localized in lipid rafts. NCAM1 is one of the membrane localized proteins that binds PrP. PrP is though to bind NCAM1 at the IgV, F3I and/or F3II domains in an interaction not involving the various carbohydrate moieties of NCAM1. The functional relevance of this interaction is unknown, but may be related to the effects of PrP on activation and proliferation of haemopoietic cells expressing NCAM1.
Where:
  NCAM-1:Major prion protein = complex of NCAM1, PRNP
References, PMID: 11743735

Members (37): AGRN, ARTN, CACNA1C, CACNA1D, CACNA1G, CACNA1H, CACNA1I, CACNA1S, CACNB1, CACNB2, CACNB3, CACNB4, CNTN2, COL4A1, COL4A2, COL4A3, COL4A4, COL4A5, COL6A1, COL6A2, COL6A3, COL6A5, COL6A6, COL9A1, COL9A2, COL9A3, GDNF, GFRA1, GFRA2, GFRA4, NCAM1, NCAN, NRTN, PRNP, PSPN, ST8SIA2, ST8SIA4